S-adenosyl-L-methionine biosynthesis in Bacillus cereus (strain ATCC 14579 / DSM 31 / CCUG 7414 / JCM 2152 / NBRC 15305 / NCIMB 9373 / NCTC 2599 / NRRL B-3711)

Class: Amino-acid biosynthesis

Sub-pathway: S-adenosyl-L-methionine from L-methionine
Step 1 of 1: S-adenosylmethionine synthase, gene metK (BC_4761), UniProt Q816Q8, EC 2.5.1.6
  L-methionine + ATP + H2O = S-adenosyl-L-methionine + phosphate + diphosphate [RHEA:21080]
  Cofactors: Mg(2+), K(+)
  Location: Cytoplasm
  Evidence for the pathway: by sequence model
